A KEGG ortholog group

Pathways
  MAPK signaling pathway - fly (map04013)
  Hippo signaling pathway - fly (map04391)

This ortholog is protein vein.
KEGG ortholog K16690
Symbol: VN

Genes in model organisms
  Drosophila melanogaster (fruit fly): vn

Cross-references
  GO: 0005154

References
  Schnepp B et al. Vein is a novel component in the Drosophila epidermal growth factor receptor pathway with similarity to the neuregulins. Genes Dev 10:2302-13 (1996) PMID:8824589
